Relations between molecules in a Homo sapiens pathway from NCI Pathway Interaction Database (part 3 of 3).
Pathway Commons derived these pairs by rule from the database's reactions. Any PMIDs belong to those reactions, and may not test the pair.

PTPRJ changes the state of HGF [PMID 12475979].
PXN changes the state of ARF6 [PMID 10779358, 11226253, 11532961, 12894582, 12913113, 15793570 and 6 more].
RAB5A changes the state of CDH1, CTNNA1, CTNNB1 [PMID 11532961, 12447393, 12802068, 15601859, 16423831, 18331728].
RAC1 changes the state of MAP3K1 [PMID 7600581, 7600582, 7992057, 8910292, 9305638, 9487126 and 10 more]; PAK1 [PMID 8107774, 9764820, 10075701, 10559936, 10791986, 10793146 and 23 more]; PAK2 [PMID 7744004, 9535855, 10075701, 10975528, 11278486, 11804587 and 6 more]; PIK3CA, PIK3R1 [PMID 1375946, 1381348, 1718989, 7499247, 7513258, 8383963 and 27 more]; RHOA [PMID 1374684, 1381348, 2466336, 2833705, 7543144, 7624799 and 135 more].
RAF1 changes the state of MAP2K1 [PMID 1330321, 7565670, 7565795, 7706312, 7731720, 7731726 and 200 more]; MAP2K2 [PMID 7565670, 7565795, 7706312, 7731720, 7760801, 7760835 and 78 more].
RANBP9 changes the state of HRAS [PMID 1371879, 1377053, 1569084, 1721591, 1898771, 7513258 and 106 more].
RAP1A changes the state of RHOA [PMID 9029085, 9600933, 10779358, 11443056, 11777936, 11779461 and 12 more].
RAPGEF1 changes the state of RAP1A [PMID 9560161, 10657627, 10753869, 10976102, 11114738, 11124936 and 21 more]; RAP1B [PMID 10657627, 10753869, 10976102, 11114738, 11278445, 11466412 and 19 more].
RHOA changes the state of PIK3CA [PMID 1375946, 1381348, 1655887, 1718989, 7499247, 7509794 and 34 more]; PIK3R1 [PMID 1375946, 1381348, 1655887, 1718989, 7499247, 7509794 and 40 more].
RIN2 changes the state of RAB5A [PMID 1516130, 1900457, 2115402, 9323142, 10818110, 11099046 and 14 more].
Each of SH3GL2, SH3KBP1 changes the state of HGF, MET [PMID 11894096].
SHC1 changes the state of ABI1 [PMID 1374684, 1381348, 1652056, 2466336, 2833705, 7543144 and 163 more]; ABI2, WASF1 [PMID 1374684, 1381348, 1652056, 2466336, 2833705, 7543144 and 151 more]; ADAP1 [PMID 1652056, 7982920, 8052307, 9029085, 9307042, 9593664 and 24 more]; AKT1 [PMID 1374684, 1381348, 1652056, 2466336, 2833705, 7543144 and 184 more]; AKT2 [PMID 1374684, 1381348, 1652056, 2466336, 2833705, 7543144 and 149 more]; AKT3 [PMID 1374684, 1381348, 1652056, 2466336, 2833705, 7543144 and 144 more]; APC, ARHGEF4 [PMID 1652056, 7982920, 8052307, 9029085, 9307042, 9593664 and 24 more]; ARAP3 [PMID 1652056, 7982920, 8052307, 9029085, 9307042, 9593664 and 24 more]; ARF6 [PMID 1652056, 7982920, 8052307, 9029085, 9307042, 9593664 and 27 more]; BRK1, CYFIP2, NCKAP1, WASF2 [PMID 1374684, 1381348, 1652056, 2466336, 2833705, 7543144 and 159 more]; BTK [PMID 1374684, 1381348, 1652056, 2466336, 2833705, 7518558 and 157 more]; CYTH1 [PMID 1652056, 7982920, 8052307, 9029085, 9072969, 9307042 and 25 more]; CYTH2 [PMID 1652056, 7982920, 8052307, 9029085, 9072969, 9307042 and 27 more]; CYTH3 [PMID 1652056, 7982920, 8052307, 9029085, 9072969, 9307042 and 28 more]; DOK1 [PMID 1652056, 7982920, 8052307, 9029085, 9307042, 9593664 and 26 more]; EPS8 [PMID 1652056, 7982920, 8052307, 9029085, 9307042, 9593664 and 29 more]; GAB1 [PMID 1374684, 1381348, 1652056, 2466336, 2833705, 7543144 and 147 more]; GSN [PMID 1652056, 7982920, 8052307, 8744948, 9029085, 9307042 and 24 more]; HRAS [PMID 1371879, 1377053, 1379346, 1460037, 1532814, 1549362 and 245 more]; ITK [PMID 1652056, 7518558, 7982920, 8052307, 8629002, 8630736 and 29 more]; MTOR [PMID 1614535, 1652056, 7982920, 8052307, 9029085, 9307042 and 30 more]; PDPK1 [PMID 1374684, 1381348, 1652056, 2466336, 2833705, 7543144 and 146 more]; PIK3CA [PMID 1375946, 1381348, 1652056, 1718989, 7499247, 7508938 and 67 more]; PIK3R1 [PMID 1375946, 1381348, 1718989, 7499247, 7508938, 7513258 and 39 more]; RAC1 [PMID 1374684, 1381348, 1652056, 2466336, 2833705, 7543144 and 210 more]; SGK1 [PMID 1652056, 7982920, 8052307, 9029085, 9307042, 9593664 and 25 more]; SOS1 [PMID 1374684, 1381348, 1652056, 2466336, 2833705, 7543144 and 155 more]; VAV2 [PMID 1374684, 1381348, 1652056, 2466336, 2833705, 7543144 and 145 more].
SOS1 changes the state of ABI1, BRK1, CYFIP2, NCKAP1, WASF2 [PMID 1374684, 1381348, 1652056, 2466336, 2833705, 7543144 and 159 more]; ABI2, WASF1 [PMID 1374684, 1381348, 1652056, 2466336, 2833705, 7543144 and 151 more]; ADAP1 [PMID 1652056, 7982920, 8052307, 9029085, 9307042, 9593664 and 24 more]; AKT1 [PMID 1374684, 1381348, 1652056, 2466336, 2833705, 7543144 and 193 more]; AKT2 [PMID 1374684, 1381348, 1652056, 2466336, 2833705, 7543144 and 149 more]; AKT3 [PMID 1374684, 1381348, 1652056, 2466336, 2833705, 7543144 and 144 more]; APC, ARHGEF4 [PMID 1652056, 7982920, 8052307, 9029085, 9307042, 9593664 and 24 more]; ARAP3 [PMID 1652056, 7982920, 8052307, 9029085, 9307042, 9593664 and 24 more]; ARF6 [PMID 1652056, 7982920, 8052307, 9029085, 9307042, 9593664 and 27 more]; BTK [PMID 1374684, 1381348, 1652056, 2466336, 2833705, 7518558 and 152 more]; CYTH1 [PMID 1652056, 7982920, 8052307, 9029085, 9072969, 9307042 and 25 more]; CYTH2 [PMID 1652056, 7982920, 8052307, 9029085, 9072969, 9307042 and 27 more]; CYTH3 [PMID 1652056, 7982920, 8052307, 9029085, 9072969, 9307042 and 28 more]; DOK1 [PMID 1652056, 7982920, 8052307, 9029085, 9307042, 9593664 and 26 more]; GAB1 [PMID 1374684, 1381348, 1652056, 2466336, 2833705, 7543144 and 147 more]; GSN [PMID 1652056, 7982920, 8052307, 8744948, 9029085, 9307042 and 24 more]; HRAS [PMID 1371879, 1377053, 1379346, 1460037, 1532814, 1549362 and 261 more]; ITK [PMID 1652056, 7518558, 7982920, 8052307, 8629002, 8630736 and 29 more]; MTOR [PMID 1614535, 1652056, 7982920, 8052307, 9029085, 9307042 and 30 more]; PDPK1 [PMID 1374684, 1381348, 1652056, 2466336, 2833705, 7543144 and 146 more]; PIK3CA [PMID 1375946, 1381348, 1652056, 1718989, 7499247, 7513258 and 55 more]; PIK3R1 [PMID 1375946, 1381348, 1718989, 7499247, 7513258, 8383963 and 27 more]; RAC1 [PMID 1374684, 1381348, 1652056, 2466336, 2833705, 7479768 and 369 more]; SGK1 [PMID 1652056, 7982920, 8052307, 9029085, 9307042, 9593664 and 25 more]; VAV2 [PMID 1374684, 1381348, 1652056, 2466336, 2833705, 7543144 and 145 more].
SRC changes the state of ABI1 [PMID 1374684, 1381348, 1652056, 2466336, 2833705, 7543144 and 163 more]; ABI2 [PMID 1374684, 1381348, 1652056, 2466336, 2833705, 7543144 and 151 more]; ADAP1 [PMID 1652056, 7982920, 8052307, 9029085, 9307042, 9593664 and 24 more]; AKT1 [PMID 1374684, 1381348, 1652056, 2466336, 2833705, 7543144 and 192 more]; AKT2 [PMID 1374684, 1381348, 1652056, 2466336, 2833705, 7543144 and 152 more]; AKT3 [PMID 1374684, 1381348, 1652056, 2466336, 2833705, 7543144 and 147 more]; APC [PMID 1652056, 7982920, 8052307, 9029085, 9307042, 9593664 and 24 more]; ARAP3 [PMID 1652056, 7982920, 8052307, 9029085, 9307042, 9593664 and 24 more]; ARF6 [PMID 1652056, 7982920, 8052307, 9029085, 9307042, 9417041 and 39 more]; ARHGEF4 [PMID 1652056, 7982920, 8052307, 9029085, 9307042, 9593664 and 25 more]; BRK1, CYFIP2, NCKAP1, WASF2 [PMID 1374684, 1381348, 1652056, 2466336, 2833705, 7543144 and 159 more]; BTK [PMID 1374684, 1381348, 1652056, 2466336, 2833705, 7543144 and 159 more]; CDH1 [PMID 8081883, 9628900, 10593980, 11279024, 11836526, 12571228 and 14 more]; CTNNA1 [PMID 8081883, 9628900, 10593980, 11279024, 11836526, 12571228 and 5 more]; CTNNB1 [PMID 9628900, 10593980, 11279024, 11836526, 12571228, 12740122 and 27 more]; CYTH1 [PMID 1652056, 7982920, 8052307, 9029085, 9072969, 9307042 and 25 more]; CYTH2 [PMID 1652056, 7982920, 8052307, 9029085, 9072969, 9307042 and 27 more]; CYTH3 [PMID 1652056, 7982920, 8052307, 9029085, 9072969, 9307042 and 28 more]; DOK1 [PMID 1652056, 7982920, 8052307, 9029085, 9307042, 9593664 and 47 more]; EPS8 [PMID 1652056, 7982920, 8052307, 9029085, 9307042, 9593664 and 52 more]; F2RL2 [PMID 17053785, 19609305]; GAB1 [PMID 1374684, 1381348, 1652056, 2466336, 2833705, 7543144 and 202 more]; GSN [PMID 1652056, 7982920, 8052307, 8744948, 9029085, 9307042 and 27 more]; HGF, MET [PMID 12941962, 19881549]; HRAS [PMID 1379346, 1549362, 1604323, 1652056, 1708307, 2116237 and 169 more]; ITK [PMID 1374684, 1381348, 1652056, 2466336, 2833705, 7543144 and 147 more]; MTOR [PMID 1652056, 7982920, 8052307, 9029085, 9307042, 9593664 and 27 more]; NUMB, PARD6A, PRKCI [PMID 19609305]; PDPK1 [PMID 1374684, 1381348, 1652056, 2466336, 2833705, 7543144 and 154 more]; PIK3CA [PMID 1652056, 7982920, 8052307, 9029085, 9307042, 9593664 and 35 more].
SRC changes the state of PRKCZ [PMID 1334462, 2196173, 16861033, 19609305, 26029847]; PTK2 [PMID 7529876, 7597091, 8051157, 8824286, 9388267, 9706149 and 352 more]; PXN [PMID 7615549, 10753828, 11369622, 11695992, 11784715, 12590707 and 28 more]; RAC1 [PMID 1374684, 1381348, 1652056, 2466336, 2833705, 7479768 and 323 more]; SGK1 [PMID 1652056, 7982920, 8052307, 9029085, 9307042, 9593664 and 25 more]; SOS1 [PMID 1374684, 1381348, 1652056, 2466336, 2833705, 7543144 and 167 more]; VAV2 [PMID 1374684, 1381348, 1652056, 2466336, 2833705, 7543144 and 164 more]; WASF1 [PMID 1374684, 1381348, 1652056, 2466336, 2833705, 7543144 and 152 more].
SYK changes the state of ARFGAP1 [PMID 1319997, 1708307, 2558572, 3144974, 8125934, 8316840 and 21 more]; CALM1, CALM2, CALM3 [PMID 1319997, 1708307, 2558572, 3144974, 8125934, 8316840 and 23 more]; CHN2 [PMID 1319997, 1708307, 2558572, 3144974, 8125934, 8316840 and 21 more]; HRAS [PMID 1319997, 1379346, 1708307, 2558572, 3144974, 7637786 and 51 more]; KRAS [PMID 1319997, 1708307, 2558572, 3144974, 8125934, 8316840 and 27 more]; NFATC2 [PMID 1319997, 1708307, 2558572, 3144974, 8125934, 8316840 and 21 more]; NRAS [PMID 1319997, 1379346, 1708307, 2558572, 3144974, 8125934 and 31 more]; PIK3CA, PIK3R1 [PMID 1375946, 1381348, 1718989, 7499247, 7513258, 7528218 and 40 more]; PRKCA [PMID 1319997, 1374290, 1376928, 1599430, 1705565, 1708307 and 48 more]; PRKCB [PMID 1319997, 1374290, 1376928, 1599430, 1705565, 1708307 and 39 more]; PRKCD [PMID 1319997, 1374290, 1376928, 1599430, 1705565, 1708307 and 38 more]; PRKCE [PMID 1319997, 1374290, 1376928, 1599430, 1705565, 1708307 and 38 more]; PRKCG [PMID 1319997, 1374290, 1376928, 1599430, 1705565, 1708307 and 35 more]; PRKCH [PMID 1319997, 1374290, 1376928, 1599430, 1705565, 1708307 and 32 more]; PRKCQ [PMID 1319997, 1374290, 1376928, 1599430, 1705565, 1708307 and 38 more]; PRRT2 [PMID 1319997, 1708307, 2558572, 3144974, 8125934, 8316840 and 22 more]; RASGRP1 [PMID 1319997, 1374290, 1376928, 1599430, 1705565, 1708307 and 40 more]; RASGRP2 [PMID 1319997, 1374290, 1376928, 1599430, 1705565, 1708307 and 34 more]; RRAS [PMID 1319997, 1708307, 2558572, 3144974, 8125934, 8316840 and 29 more]; TRPC3 [PMID 1319997, 1374290, 1376928, 1599430, 1705565, 1708307 and 36 more].
VAV2 changes the state of CDC42 [PMID 1429634, 1439791, 1956381, 7479768, 7721814, 7753201 and 126 more]; RAC1 [PMID 7479768, 7627555, 7721814, 7753201, 7980444, 8276860 and 234 more].
AKT1 controls phosphorylation of AKT1S1 [PMID 11352916, 12524439, 12820960, 12869586, 14973226, 17130464 and 87 more]; BAD [PMID 9346240, 9381178, 9580112, 9636168, 9651683, 10082559 and 118 more]; DEPTOR [PMID 11352916, 12820960, 12869586, 17277771, 17329361, 17386266 and 2 more].
AKT2 controls phosphorylation of AKT1S1 [PMID 11352916, 12524439, 12820960, 12869586, 14973226, 17277771 and 5 more]; BAD [PMID 9346240, 9381178, 10516287, 11438654, 15123689, 15183529 and 7 more]; DEPTOR [PMID 11352916, 12820960, 12869586, 17277771, 17329361, 17386266 and 2 more].
CDC42 controls phosphorylation of MAP3K1 [PMID 7600581, 7600582, 7992057, 8910292, 9305638, 9487126 and 9 more]; PAK1 [PMID 8107774, 10559936, 10793146, 11804587, 12213441, 12453877 and 6 more]; PAK2 [PMID 19628037].
CRK controls phosphorylation of MAP3K1 [PMID 7600581, 7600582, 7992057, 8910292, 9305638, 9487126 and 9 more]; MAPK8 [PMID 7600581, 7600582, 7652575, 8805275, 8910292, 9108083 and 22 more].
Each of CRKL, PAK2 controls phosphorylation of MAP3K1 [PMID 7600581, 7600582, 7992057, 8910292, 9305638, 9487126 and 9 more].
GAB1 controls phosphorylation of MAPK1, MAPK3 [PMID 10871282, 11046147, 11118451, 11948414]; MAPK8 [PMID 9487126, 10618718, 11146548, 15757900].
GRB2 controls phosphorylation of MAPK1, MAPK3 [PMID 1330321, 7898932, 7992057, 8223433, 8226933, 8248196 and 72 more].
Each of HGF, MET controls phosphorylation of BCAR1 [PMID 10618718, 10970810, 11146548]; MAPK1, MAPK3 [PMID 10871282, 11046147, 11118451, 11948414]; MAPK8 [PMID 9487126, 10618718, 11146548, 15757900]; SRC [PMID 7513258, 10397732, 10675331, 11136732, 11257116, 11532961 and 13 more].
HRAS controls phosphorylation of RAF1 [PMID 1386920, 1639773, 1708096, 1990291, 1996324, 7760835 and 23 more].
MAP2K1 controls phosphorylation of MAPK1 [PMID 1330321, 1381507, 7559390, 7651428, 7898932, 7992057 and 938 more]; MAPK3 [PMID 1330321, 1381507, 1835084, 7535768, 7559390, 7651428 and 1060 more].
MAP2K2 controls phosphorylation of MAPK1 [PMID 1330321, 1381507, 7559390, 7651428, 7898932, 7992057 and 110 more]; MAPK3 [PMID 1330321, 1381507, 1835084, 7535768, 7559390, 7651428 and 1059 more].
MAP2K4 controls phosphorylation of MAPK8 [PMID 7600581, 7600582, 7652575, 7839144, 7992057, 8137421 and 301 more].
MAP3K1 controls phosphorylation of MAP2K4 [PMID 7600582, 7855889, 7992057, 7997270, 8631303, 8910292 and 21 more]; MAPK8 [PMID 7600581, 7600582, 7652575, 8805275, 8910292, 9108083 and 22 more].
MAPK1 controls phosphorylation of ETS1 [PMID 8552081, 8761310, 9864370, 10358095, 11739801, 11782450 and 12 more]; GAB1 [PMID 11445578, 15379552]; JUN [PMID 1496019, 1922387, 7600582, 7737130, 7744008, 7992057 and 160 more]; PTK2 [PMID 14636584, 19272169]; PXN [PMID 11784715, 12837288, 15494312, 18042622, 18676874, 19276368 and 5 more].
MAPK3 controls phosphorylation of ETS1 [PMID 8552081, 10358095, 11782450, 11948414, 15572696, 20534573]; GAB1 [PMID 11445578]; JUN [PMID 1496019, 1922387, 7600582, 7737130, 7744008, 7992057 and 160 more]; PTK2 [PMID 14636584, 19272169]; PXN [PMID 11784715, 12837288, 15494312, 18042622, 18676874, 19276368 and 5 more].
MAPK8 controls phosphorylation of JUN [PMID 1496019, 1922387, 7600582, 7652575, 7737130, 7744008 and 188 more].
Each of MLST8, RPTOR controls phosphorylation of EIF4EBP1 [PMID 9204908, 9465032, 10364159, 10872469, 11297505, 12150926 and 6 more].
MTOR controls phosphorylation of EIF4EBP1 [PMID 9204908, 9465032, 10364159, 10872469, 10942774, 11297505 and 218 more].
PDPK1 controls phosphorylation of AKT1 [PMID 7637810, 8524413, 8617294, 8978681, 9065430, 9094314 and 1399 more]; AKT2 [PMID 8524413, 8978681, 9065430, 9094314, 9109420, 9228007 and 27 more].
PTPN11 controls phosphorylation of GAB1 [PMID 12024020, 12941962, 15574420, 19881549]; MAPK1, MAPK3 [PMID 10871282, 11046147, 11118451, 11948414].
PTPRJ controls phosphorylation of MET [PMID 12475979].
PXN controls phosphorylation of PTK2 [PMID 7532550, 8634433, 12794117, 14636584, 19272169].
RAC1 controls phosphorylation of MAP3K1 [PMID 7600581, 7600582, 7992057, 8910292, 9305638, 9487126 and 9 more]; PAK1 [PMID 8107774, 9764820, 10559936, 10791986, 10793146, 11689432 and 12 more]; PAK2 [PMID 7744004, 9535855, 18319301, 19628037].
RAF1 controls phosphorylation of MAP2K1 [PMID 1330321, 7706312, 7731720, 7731726, 7760835, 7898932 and 163 more]; MAP2K2 [PMID 7706312, 7731720, 7760835, 7898932, 8223433, 8607979 and 39 more].
SRC controls phosphorylation of GAB1 [PMID 9658397, 9890893, 10428027, 10978177, 11323411, 11779868 and 50 more]; PTK2 [PMID 7529876, 7597091, 8051157, 8824286, 9748249, 10446041 and 336 more]; PXN [PMID 10753828, 11369622, 11784715, 12590707, 14636584, 15728464 and 26 more].
Each of CBL, SH3GL2, SH3KBP1 controls transport of HGF, MET [PMID 11894096].
Each of CRK, HGF, MAP2K4, MAP3K1, MET controls transport of MAPK8 [PMID 9487126, 10618718, 11146548, 15757900].
GAB1 controls transport of HGF, MET [PMID 18073207]; MAPK8 [PMID 9487126, 10618718, 11146548, 15757900].
HGS controls transport of HGF, MET [PMID 12686592, 16227611].
KPNB1 controls transport of HGF, MET [PMID 18073207].
MUC20 controls transport of GRB2, SOS1 [PMID 7513258, 7708691, 8703035, 9038378, 9070211, 15314156].
RAB5A controls transport of CDH1, CTNNA1, CTNNB1 [PMID 11532961, 12447393, 12802068, 15601859, 16423831, 18331728].
EGR1 controls expression of SNAI1 [PMID 16858414].
Each of MAPK1, MAPK3 controls expression of EGR1 [PMID 11150318, 11331872, 16858414, 17599376].
SNAI1 controls expression of EGR1 [PMID 16858414].
Each of GAB1, GAB2, PTPN11, SOS1, SRC catalyses a step that precedes the step catalysed by INPP5D, INPPL1 [PMID 1374684, 1381348, 1652056, 2466336, 2833705, 7543144 and 164 more]; SHC1 [PMID 1652056, 7556092, 7982920, 8052307, 8643691, 9029085 and 34 more].
GRB2 catalyses a step that precedes the step catalysed by INPP5D, INPPL1 [PMID 1372019, 1374684, 1381348, 1652056, 2466336, 2833705 and 169 more]; SHC1 [PMID 1652056, 7556092, 7982920, 8052307, 8643691, 9029085 and 34 more].
Each of HRAS, KRAS, NRAS catalyses a step that precedes the step catalysed by INPP5D, INPPL1, SHC1 [PMID 1652056, 7556092, 7982920, 8052307, 8643691, 9029085 and 34 more].
PIK3CA catalyses a step that precedes the step catalysed by INPP5D, INPPL1 [PMID 1374684, 1381348, 1652056, 2174051, 2466336, 2833705 and 171 more]; SHC1 [PMID 1652056, 7556092, 7982920, 8052307, 8643691, 8744948 and 36 more].
PIK3R1 catalyses a step that precedes the step catalysed by INPP5D, INPPL1 [PMID 1372019, 1374684, 1381348, 1652056, 2174051, 2466336 and 176 more]; SHC1 [PMID 1652056, 7556092, 7982920, 8052307, 8643691, 8744948 and 36 more].
SHC1 catalyses a step that precedes the step catalysed by INPP5D, INPPL1 [PMID 1374684, 1381348, 1652056, 2466336, 2833705, 7543144 and 164 more].
Each of BCL6, BCR, CD79A, CD79B, EDNRA, EDNRB, GNA11, GNA14, GNA15, GNAQ, INPP5D controls production of 1D-myo-inositol 1,4,5-trisphosphate [PMID 1319997, 2558572, 3144974, 8474027, 15143197, 16452634 and 1 more].
Each of BLNK, BTK, LYN, SYK controls production of 1D-myo-inositol 1,4,5-trisphosphate [PMID 1319997, 1708307, 2558572, 3144974, 8125934, 8316840 and 20 more].
EDN1 controls production of 1D-myo-inositol 1,4,5-trisphosphate [PMID 1319997, 2558572, 3144974, 8474027, 11911850, 15143197 and 3 more].
Each of PLCB1, PLCB2, PLCB3 controls production of 1D-myo-inositol 1,4,5-trisphosphate [PMID 1319997, 1328213, 1708307, 2558572, 3144974, 7683662 and 35 more].
PLCG1 controls production of 1D-myo-inositol 1,4,5-trisphosphate [PMID 1319997, 1708307, 2558572, 3144974, 7486687, 8050374 and 34 more].
PLCG2 controls production of 1D-myo-inositol 1,4,5-trisphosphate [PMID 1319997, 1708307, 2558572, 3144974, 8125934, 8316840 and 28 more].
Found in complexes with one another: GAB1, HGF, MET, NCK1, WASL [PMID 15161915].
Found in complexes with one another: GAB1, GRB2, HGF, MET, PTPN11 [PMID 8943348, 10871282, 15689573].
Found in complexes with one another: GRB2, HGF, MET, SHC1, SOS1 [PMID 7556090, 8112292, 9489702, 9716598, 11071869, 11377828 and 7 more].
Found in complexes with one another: GAB1, HGF, MET, NCK2, WASL.
Found in complexes with one another: CRK, GAB1, HGF, MET [PMID 11114738].
Found in complexes with one another: CRKL, GAB1, HGF, MET [PMID 11114738].
Found in complexes with one another: EPS15, GRB2, HGF, MET.
Found in complexes with one another: GAB1, HGF, MET, PAK4.
Found in complexes with one another: HGF, MET, RANBP9, SOS1.
Found in complexes with one another: GAB2, HGF, MET.
Found in complexes with one another: HGF, INPP5D, MET.
Found in complexes with one another: HGF, INPPL1, MET.
Found in complexes with one another: HGF, MET, RANBP10.
Found in complexes with one another: CTNNB1, MET.
Found in complexes with one another: MET, MUC20.
Found in complexes with one another: CDH1, CTNNA1, CTNNB1, F2RL2, NUMB, PARD6A, PRKCI [PMID 11113628, 11260256, 14681455, 14718571, 14993280, 15048131 and 5 more].
Found in complexes with one another: CDH1, CTNNA1, CTNNB1, F2RL2, NUMB, PARD6A, PRKCZ [PMID 14681455, 18005931].
Found in complexes with one another: GRB2, PTK2, SOS1.
Found in complexes with one another: AKT1S1, DEPTOR, MLST8, MTOR, RPTOR [PMID 12150925, 12150926, 12718876, 14681455, 15268862, 15467718 and 17 more].
Found in complexes with one another: BCAR1, CRK [PMID 11071869, 11146654, 17038317].
Found in complexes with one another: CBL, SH3GL2, SH3KBP1 [PMID 11071869, 11894095, 11894096].
Found in complexes with one another: APC, ARHGEF4.
Found in complexes with one another: EIF4E, EIF4EBP1 [PMID 17097148].
Found in complexes with one another: PIK3CA, PIK3R1 [PMID 10372961, 10508235, 11114738, 13678960, 14681455, 15689573 and 7 more].


Pathway: Signaling events mediated by Hepatocyte Growth Factor Receptor (c-Met)